SPA2 (SGD:S000003944)
Organism: Saccharomyces cerevisiae S288C
Type: Gene Ontology causal activity model

Annotated activities:
- SPA2 has MAP kinase scaffold activity [PMID 12361575]
- SPA2 acts in regulation of protein localization (occurs in cellular bud tip; input MSB4; input MSB3) [PMID 16166638]
- SPA2 acts in regulation of actin cytoskeleton organization (part of cellular hyperosmotic response) [PMID 12857882]
- SPA2 acts in bipolar cellular bud site selection [PMID 8909546]
- SPA2 acts in pseudohyphal growth [PMID 9443897]
- SPA2 acts in regulation of protein localization (input PEA2) [PMID 9632790]
- SPA2 acts in regulation of protein localization (input BNI1) [PMID 9571251]
- SPA2 acts in budding cell apical bud growth [PMID 10866679]
- SPA2 acts in establishment of cell polarity (part of cell morphogenesis involved in conjugation with cellular fusion) [PMID 8013906, PMID 8909546]
- SPA2 acts in regulation of actin cytoskeleton organization (part of cellular response to acidic pH) [PMID 19633059]
- SPA2 acts in invasive filamentous growth [PMID 9443897]
- SPA2 acts in regulation of protein localization (part of cellular hyperosmotic response) [PMID 12857882]
- SPA2 acts in regulation of protein localization (input SSK2) [PMID 12857882]
- SPA2 acts in regulation of protein localization (input KAR9) [PMID 10085294]
- SPA2 has protein binding; part of budding cell apical bud growth; part of intracellular protein localization [PMID 31362951]
Other statements:
- SPA2 (located in cell cortex) [PMID 23673619]
- SPA2 (located in cellular bud neck) [PMID 9214378]
- SPA2 (located in cellular bud tip) [PMID 2647769]
- SPA2 (located in incipient cellular bud site) [PMID 9214378]
- SPA2 (located in mating projection tip) [PMID 9214378]
- SPA2 (part of polarisome) [PMID 9632790]